EC 1.14.14.129: long-chain acyl-CoA omega-monooxygenase (BRENDA)
Reaction: linoleoyl-CoA + [reduced NADPH-hemoprotein reductase] + O2 = 18-hydroxylinoleoyl-CoA + [oxidized NADPH-hemoprotein reductase] + H2O
Class: Oxidoreductases > Acting on paired donors, with incorporation or reduction of molecular oxygen > With reduced flavin or flavoprotein as one donor, and incorporation of one atom of oxygen into the other donor
Synonyms: CYP86A22, cytochrome P450 86A22, EC 1.14.13.204, long-chain acyl-CoA omega-hydroxylase
BRENDA pathways: arachidonate biosynthesis
MetaCyc pathways: stigma estolide biosynthesis

Han, J.; Clement, J.M.; Li, J.; King, A.; Ng, S.; Jaworski, J.G. The cytochrome P450 CYP86A22 is a fatty acyl-CoA omega-hydroxylase essential for estolide synthesis in the stigma of Petunia hybrida (2010), J. Biol. Chem., 285, 3986-3996.
Organisms: Petunia x hybrida
Protein: CYP86A22 (B3RFJ6)
Substrates and products: substrate preference for both saturated and unsaturated acyl-CoAs rather than free fatty acids. Decreasing substrate preference order in vitro is 16:0-CoA, 18:1-CoA, 18:0-CoA; oleate + [reduced NADPH-hemoprotein reductase] + O2 -> 18-hydroxyoleate + [oxidized NADPH-hemoprotein reductase] + H2O (about 6% of the activity with palmitoyl-CoA); oleoyl-CoA + [reduced NADPH-hemoprotein reductase] + O2 -> 18-hydroxyoleoyl-CoA + [oxidized NADPH-hemoprotein reductase] + H2O; palmitoyl-CoA + [reduced NADPH-hemoprotein reductase] + O2 -> 16-hydroxypalmitoyl-CoA + [oxidized NADPH-hemoprotein reductase] + H2O; palmitoyl-CoA + [reduced NADPH-hemoprotein reductase] + O2 -> 16-hydroxypalmitoyl-CoA + [oxidized NADPH-hemoprotein reductase] + H2O (product: about 21% of the activity with palmitoyl-CoA); stearoyl-CoA + [reduced NADPH-hemoprotein reductase] + O2 -> 18-hydroxystearoyl-CoA + [oxidized NADPH-hemoprotein reductase] + H2O (product: about 18% of the activity with palmitoyl-CoA)
Function: physiological function (gene CYP86A22 encodes a fatty acyl-CoA omega-hydroxylase involved in estolide biosynthesis in the stigma of Petunia hybrida. omega-Hydroxy fatty acids are essentially absent in the stigmas from 18 of 46 CYP86A22-RNAi transgenic plants and have varying levels of suppression in the remaining 28 plants. Lipids in the 18 CYP86A22-RNAi stigmas are predominantly triacylglycerols and diacylglycerols instead of the estolides)
Source tissue: stigma (expressed predominantly in the developing stigma)
Storage: -80°C, stable for at least six months
Names used: CYP86A22; cytochrome P450 86A22